MNXR192922: reaction in the MetaNetX namespace

Reaction: 4alpha-methyl-5alpha-cholesta-8,14,24-trien-3beta-ol + formate + an oxidized flavin + H2O = 14alpha-formyl-4alpha-methyl-5alpha-cholesta-8,24-dien-3beta-ol + a reduced flavin + O2
Not balanced or not checked.
Compounds:
- 4alpha-methyl-5alpha-cholesta-8,14,24-trien-3beta-ol (MNXM10265; metacycM:CPD-12853), C28H44O, charge 0, SMILES CC(C)=CCC[C@@H](C)[C@H]1CC=C2C3=C(CC[C@@]21C)[C@@]1(C)CC[C@H](O)[C@@H](C)[C@@H]1CC3
- formate (MNXM39; chebi:15740), CHO2, charge -1, SMILES [H]C(=O)[O-]
- an oxidized flavin (MNXM729100; chebi:60531), C12H8N4O2*, charge -1, SMILES [*]N1C2=CC(C)=C(C)C=C2N=C2C(=O)[N-]C(=O)N=C21
- H2O (WATER; mnx:WATER), H2O, charge 0, SMILES [H]O[H]
- 14alpha-formyl-4alpha-methyl-5alpha-cholesta-8,24-dien-3beta-ol (MNXM1132202; metacycM:CPD-22766), C29H46O2, charge 0, SMILES CC(C)=CCC[C@@H](C)[C@H]1CC[C@@]2(C=O)C3=C(CC[C@]12C)[C@@]1(C)CC[C@H](O)[C@@H](C)[C@@H]1CC3
- a reduced flavin (MNXM728238; chebi:62787), C12H11N4O2*, charge 0, SMILES [*]N1C2=CC(C)=C(C)C=C2NC2=C1NC(=O)NC2=O
- O2 (MNXM735438; chebi:15379), O2, charge 0, SMILES O=O

The same reaction in each source database:
- MetaCyc RXN-21167: 14alpha-formyl-4alpha-methyl-5alpha-cholesta-8,24-dien-3beta-ol + dioxygen + a reduced [NADPH-hemoprotein reductase] => 4alpha-methyl-5alpha-cholesta-8,14,24-trien-3beta-ol + formate + H2O + an oxidized [NADPH-hemoprotein reductase] + H+
